# TPP - Ralstonia

Organism: Ralstonia
Source: RegPrecise 3
Regulator type: RNA regulatory element
Genomes: Cupriavidus taiwanensis (6 genes); Ralstonia eutropha JMP134 (5 genes); Ralstonia metallidurans CH34 (5 genes); Ralstonia solanacearum GMI1000 (3 genes); Ralstonia eutropha H16 (6 genes); Ralstonia pickettii 12J (5 genes)

Regulated gene orthologs, most conserved first:
- thiC (Phosphomethylpyrimidine synthase): 6 of 6 genomes (RALTA_A0179, Reut_A0205, Rmet_0162, RSc0113, H16_A0235, Rpic_3642)
- thiO (Glycine oxidase ThiO (EC 1.4.3.19)): 6 of 6 genomes (RALTA_A0180, Reut_A0206, Rmet_0163, RS00982, H16_A0236, Rpic_3643)
- thiS (Sulfur carrier protein ThiS): 6 of 6 genomes (RALTA_A0181, Reut_A0207, Rmet_0164, RS00981, H16_A0237, Rpic_3644)
- thiG (Thiazole synthase): 5 of 6 genomes (RALTA_A0182, Reut_A0208, Rmet_0165, H16_A0238, Rpic_3645)
- thiE (Thiamin-phosphate pyrophosphorylase (EC 2.5.1.3)): 5 of 6 genomes (RALTA_A0183, Reut_A0209, Rmet_0166, H16_A0239, Rpic_3646)
- h16_A0240 (Acetyltransferase, GNAT family): 2 of 6 genomes (RALTA_A0184, H16_A0240)

Biological process: Thiamine biosynthesis
Effector: Thiamine pyrophosphate
Regulator family: RF00059
